Text mining of the figure suggests these Homo sapiens genes: TRAF6, OTUB1, IRAK1, IL16

Caption: This schematic illustrates the negative regulatory role of the deubiquitinating enzyme OTUB1 in the TLR/IL-1R signaling pathway within dendritic cells (DCs). In the canonical activation pathway (indicated by dashed arrows), upstream signals induce the E2 ubiquitin-conjugating enzyme UBC13 to form a complex with the adaptor protein TRAF6, catalyzing the K63-linked polyubiquitination (K63ub) of TRAF6. This modification serves as a molecular platform to recruit and activate the kinase IRAK1, which subsequently triggers the activation and nuclear translocation of the NF-κB transcription factor, ultimately driving the gene expression of pro-inflammatory cytokines such as IL-12 and IL-16. OTUB1 (shown in purple) negatively regulates this signaling cascade through its interactions with both IRAK1 and UBC13. OTUB1 likely attenuates IRAK1 activation by removing the K63ub modification and/or disrupting the complex formation, thereby dampening the NF-κB signaling pathway and limiting the immunostimulatory functions of DCs
Paper: Targeting the OTU family: a core therapeutic strategy for reshaping the immunosuppressive microenvironment and reversing drug resistance in HCC by coordinating the autophagy-ferroptosis balance. Pengcheng Zhao, et al. Cell Death Discov. 2026;12(NA). PMC13287590, F3
Pathway figure: Functions of the OTU family in dendritic cells
